AA metabolism reprogramming affects immune cells
Demystifying metabolic‒immune crosstalk: how amino acid metabolic reprogramming shapes the malignant phenotype and macrophage polarization of biliary and pancreatic tumors. Jinglei Zhang, et al. Int J Biol Sci. 2025;21(15). PMC12631177, F2

AA metabolism reprogramming affects immune cells. (a) Arg metabolic reprogramming. iNOS catabolizes Arg into NO, promoting the polarization of M1-like TAMs and inhibiting T cells. As the tumor progresses, the activity of ARG1 is upregulated, which catalyzes the decomposition of Arg into Orn. This process promotes the polarization of M2-like TAMs and inhibits T cells. PAs generated from Orn can not only drive the polarization of M2-like TAMs but also promote the activation of CAFs, thereby exacerbating tumor fibrosis. Meanwhile, Arg is also decomposed into creatine, which blocks iNOS activity, activates ARG, and further promotes M2-like TAM polarization. (b) Trp metabolic reprogramming. YKL-40 secreted by M2-like TAMs can upregulate IDO1 to activate the Trp/Kyn metabolic pathway. The upregulation of IDO1 leads to the depletion of Trp and accumulation of Kyn, which in turn activates GCN2 and AhR in immune cells. This activation results in the polarization of M2-like TAMs, functional impairment of CD8+ T cells, and differentiation of Treg. In addition, the depletion of Trp can also induce the apoptosis of NK cells. TPH can catalyze Trp to produce 5-HT. Meanwhile, CAFs can express TPH1 and actively secrete 5-HT, which activates 5-HTR and induces the polarization of M2-like TAMs. (c) Gln metabolic reprogramming. α-KG produced by Gln metabolism can activate JMJD3 to reduce the accumulation of H3K27me3, thereby activating M2-like TAMs. By contrast, α-KG can also participate in glycolysis to generate succinate. Succinate not only acts as an inhibitor of JMJD3, but also promotes the production of ROS and stabilizes HIF-1α, inducing the polarization of M1-like TAMs. In PC, the Yap/Myc signaling pathway can regulate Gln catabolism, induce the activation of PSCs, and drive the polarization of M2-like TAMs. In CCA, mutated IDH catalyzes α-KG to produce D-2-HG, which further induces CAFs to secrete SPP1 and thereby facilitates M2-like TAM recruitment. DCs take up Gln via SLC38A2 to promote the formation of the FLCN-FNIP2 complex. This complex restricts the activity of TFEB, thereby enhancing antigen cross-presentation and the activation of CD8+ T cells. Meanwhile, Gln metabolism exerts a unique effect: it promotes the differentiation of Th17 cells while restricting the differentiation of Th1 cells and CD8+ T cells. (iNOS: inducible nitric oxide synthase; Arg: arginine; NO: nitric oxide; TAMs: tumor-associated macrophage; ARG1: arginase; Orn: ornithine; PAs: polyamines; CAFs: cancer-associated fibroblasts; YKL-40: chitinase 3-like protein 1; IDO1: indoleamine 2,3-dioxygenase 1; Trp: tryptophan; Kyn: kynurenine; GCN2: general control nonderepressible 2 kinase; AhR: aryl hydrocarbon receptor; Treg: regulatory T Cell; NK: natural killer; TPH: tryptophan hydroxylase; 5-HT: 5-hydroxytryptamin; 5-HTR: 5-hydroxytryptamine receptor; α-KG: α-Ketoglutarate; Gln: glutamine; JMJD3: Jumonji domain-containing protein 3; H3K27me3: trimethylated histone H3 lysine 27; ROS: reactive oxygen species; HIF-1α: hypoxia inducible factor-1α; PC: pancreatic cancer; Yap: Yes-associated protein; Myc: myelocytomatosis; PSCs: pancreatic stellate cells; CCA: cholangiocarcinoma; IDH: isocitrate dehydrogenase; D-2-HG: D-2-hydroxyglutarate; SPP1: secreted phosphoprotein 1; DCs: dendritic cells; SLC: solute carrier family; FLCN: folliculin; FNIP2: folliculin interacting protein 2; TFEB: transcription factor EB; Th: T helper; IL: interleukin; STAT: signal transducer and activator of transcription; IFN-γ: interferon-γ; JAK: Janus kinase; SERPINB2: serine protease inhibitor 2; THBS1: thrombospondin 1; STAB1: stabilin 1; COL23A1: collagen type XXIII alpha 1 chain; INHBA: inhibin subunit beta A; CCR2: C-C motif chemokine receptor 2; PAI-1: plasminogen activator inhibitor-1; MMP12: matrix metallopeptidase 12; mTORC1: mechanistic target of rapamycin complex 1; CD8+ T cells: cytotoxic T lymphocytes)

Candidate Homo sapiens genes, from OCR of the figure and alias matching: THBS1, STAB1, SERPINB2, MMP12, INHBA, CCR2, ARG1, STAT1, SPP1, AHR, IL2, FLCN, FNIP2, GLS, TFEB, SLC38A2
